Enalaprilat
KEGG compound C11720
Also called: Enalaprilate

Properties
- Formula: C18H24N2O5
- Exact mass: 348.1685
- Mol weight: 348.39

Classification
- Prodrugs [br08324.html]

Cross-references
- CAS: 76420-72-9
- PubChem: 13885
- ChEBI: 4786
- PDB-CCD: EAL[PDBj]
- NIKKAJI: J21.388H
